Type: protein
Organism: Homo sapiens

Targets:
[this protein] up-regulates the activity of GNA11 by binding. PMID 35302493
[this protein] up-regulates GNA12 by binding. PMID 15856019
[this protein] up-regulates GNA13 by binding. PMID 15856019
[this protein] up-regulates the activity of GNA13 by binding. PMID 35302493
[this protein] up-regulates the activity of GNA14 by binding. PMID 31160049, PMID 35302493
[this protein] up-regulates the activity of GNA15 by binding. PMID 35302493
[this protein] up-regulates the activity of GNAI1 by binding. PMID 31160049, PMID 35302493
[this protein] up-regulates GNAI1 by binding. PMID 11093753, PMID 15856019
[this protein] up-regulates the activity of GNAI2 by binding. PMID 35302493
[this protein] up-regulates the activity of GNAI3 by binding. PMID 31160049
[this protein] up-regulates the activity of GNAL by binding. PMID 31160049
[this protein] up-regulates the activity of GNAO1 by binding. PMID 35302493, PMID 31160049
[this protein] up-regulates the activity of GNAQ by binding. PMID 31160049, PMID 35302493
[this protein] up-regulates the activity of GNAS by binding. PMID 31160049
[this protein] up-regulates the activity of GNAZ by binding. PMID 31160049, PMID 35302493

Regulator: LPAR2
Identifier: Q9HBW0
Protein name: Lysophosphatidic acid receptor 2